Wwp2 (MGI:MGI:1914144)
GO-CAM causal activity model. Organism: Mus musculus.

Annotated activities:
- Wwp2 has RNA polymerase II-specific DNA-binding transcription factor binding; occurs in hypertrophic chondrocyte [PMID 21427722]
- Wwp2 acts causally upstream of or within positive regulation of transcription by RNA polymerase II (occurs in hypertrophic chondrocyte) [PMID 21427722]
- Wwp2 acts causally upstream of or within protein ubiquitination [PMID 26280536]
- Wwp2 has protein binding; input Sox9 [PMID 21427722]
- Wwp2 has protein binding; input Med25 [PMID 21427722]
- Wwp2 has protein binding; input Wbp1l [PMID 31845480]
Other statements:
- Wwp2 (located in nucleus (part of hypertrophic chondrocyte)) [PMID 21427722]